Relations of Homo sapiens CD248 in Comparative Toxicogenomics Database, through Pathway Commons
This database curates links between chemicals and genes. Its gene-to-gene pairs are inferred by rule, often only because both genes are linked to the same chemical, so the cited papers may not show a direct effect.

CD248 is affected by 4,4'-sulfonyldiphenol [PMID 34186270]; Bisphenol B [PMID 34186270]; CGP 52608 [PMID 28238834]; N-methyl-4-phenylpyridinium [PMID 24810058]; all-trans-retinoic acid [PMID 23724009]; benzo[a]pyrene [PMID 22610609, 26238291, 27901495]; bisphenol A [PMID 31601247, 34186270]; bisphenol F [PMID 34186270]; cadmium atom [PMID 35301059]; copper(II) sulfate [PMID 19549813]; deoxynivalenol [PMID 31863870]; doxorubicin [PMID 29803840]; mono(2-ethylhexyl) phthalate [PMID 36695872]; potassium dichromate [PMID 23718831]; sodium arsenite [PMID 28589171]; sunitinib [PMID 31533062]; triclosan [PMID 30510588]; tungsten molecular entity [PMID 28666766]; tunicamycin [PMID 22378314]; ursodeoxycholic acid [PMID 18422935]; valproic acid [PMID 29154799].
CD248 is in a complex with RORA.